Candidate Homo sapiens genes, from OCR of the figure and alias matching: CRP, C3, C2, CR1, CP, MASP2, C5, CD59, C6, C7, C9

Caption: A schematic figure of the complement system. The figure shows the three complement activation pathways (yellow boxes), the components needed for activation (in black, like C3), the targets that activate complement (green), the different complement regulators (blue), and consequences of deficiencies of individual complement components leading either to infections (lilac boxes) or to complement deficiency syndromes (in red boxes). Explanations of the different arrow types are shown in the key box (bottom right). The classical pathway (top left) can be activated by C1q that binds to immune complexes or C-reactive protein. The lectin pathway (bottom left) becomes activated by mannan-binding lectin (MBL) or ficolins that bind to carbohydrates or acetylated moieties. The alternative pathway (top right) becomes activated spontaneously upon interaction with a foreign surface (e.g., microbes) that lacks complement inhibitors. After binding of C1q, MBL, or ficolins to their targets, the serine esterases attached to them (C1r, C1s, MASPs) become activated and cleave the subsequent components C4 and C2. C4b and C2a together generate the classical pathway C3/C5 convertase. Activation of C3 is central to complement activation. It can become activated by the alternative pathway C3/C5 convertase C3bBb composed of C3b and the activated factor B. Factor D activates factor B and properdin (P) stabilizes the C3bBb enzyme. Because of involvement of C3b in C3 cleavage, a positive feedback is created and the alternative pathway can amplify complement activation regardless of the initial activation route. C3 activation products, C3b and iC3b are important opsonins recognized by the phagocyte C3b (CR1) and iC3b (CR3) receptors. After activation of C5, the five terminal plasma glycoproteins (C5b, C6, C7, C8, and C9) bind sequentially to each other to generate the cytolytic membrane attack complex (MAC). Regulation of complement activation occurs at all key steps of the cascade. C1r and C1s are inhibited by the plasma protein C1-inhibitor (C1-INH). C1-INH also inhibits analogous MBL-associated serine protease, MASP-2. Activity of the classical pathway C3/C5 convertase, C4b2a, is inhibited by the plasma factor C4b-binding protein (C4bp). The activity of the alternative pathway C3/C5 convertase, C3bBb, is inhibited by the regulators factor H, DAF, and MCP. On human cell membranes, the main inhibitor of MAC is CD59. Because of the importance of complement as defense and inflammatory mediator system, its deficiencies can predispose to serious diseases. The deficiency in the clearance part (classical pathway) can predispose to SLE, whereas the alternative and terminal pathway deficiencies predispose to microbial infections. Deficiencies of complement regulators predispose to autoreactive disorders, where complement is either excessively activated (HAE, DDD) or misdirected against self cell surfaces (C3GN, aHUS, PNH). Leukocyte adhesion deficiency is a rare consequence of CR3 defect. Abbreviations: SLE, systemic lupus erythematosus; HAE, hereditary angioedema; C1-INH, C1-inhibitor; PNH, paroxysmal nocturnal hemoglobinuria; DDD, dense deposit disease; C3GN, C3 glomerulopathy; aHUS, hemolytic uremic syndrome; LAD, leukocyte adhesion deficiency; DAF, decay-accelerating factor; MASP, mannose-binding lectin-associated serine protease; CR, complement receptor; H, factor H; D, factor D; P, properdin; I, factor I; B, factor B; CD59, protectin; MCP, membrane cofactor protein.
Paper: Complement System in Dermatological Diseases – Fire Under the Skin. Jaana Panelius, et al. Front Med (Lausanne). 2015;2:3. PMC4310328, F1
Pathway figure: Schematic figure of the complement system
